MNXR154211: 2-alpha-Hydroxyethylthiamine diphosphate lipoamide

Reaction: (R)-lipoamide + Hydroxy ethyl Thiamin diphosphate = thiamine diphosphate + S-Acetyldihydrolipoamide
Not balanced or not checked.

The same reaction in each source database:
- BiGG ACLS_d (2-alpha-Hydroxyethylthiamine diphosphate lipoamide): Thiamine diphosphate + S-Acetyldihydrolipoamide = Lipoamide C8H15NOS2 + Hydroxy ethyl Thiamin diphosphate
